MNXR117304: 3,3',5'-triiodo-L-thyronine 3-deiodinase

Reaction: 3,3',5'-triiodo-L-thyronine (MNXM1102093) + a reduced two electron carrier (MNXM36) = iodide (MNXM1371248) + 3',5'-diiodo-L-thyronine (MNXM741807) + Acceptor (MNXM8975)
Not balanced or not checked.
Compounds:
- 3,3',5'-triiodo-L-thyronine (MNXM1102093; chebi:57261), C15H12I3NO4, charge 0, SMILES [NH3+][C@@H](CC1=CC(I)=C(OC2=CC(I)=C(O)C(I)=C2)C=C1)C(=O)[O-]
- a reduced two electron carrier (MNXM36; metacycM:Donor-H2), H4*, charge 0, SMILES [H][*]([H])([H])[H]
- iodide (MNXM1371248; chebi:16382), I, charge -1, SMILES [I-]
- 3',5'-diiodo-L-thyronine (MNXM741807; chebi:195762), C15H13I2NO4, charge 0, SMILES [NH3+][C@@H](CC1=CC=C(OC2=CC(I)=C(O)C(I)=C2)C=C1)C(=O)[O-]
- Acceptor (MNXM8975; keggC:C00028)

The same reaction in each source database:
- MetaCyc RXN-12036: 3,3',5'-triiodo-L-thyronine + a reduced two electron carrier => 3',5'-diiodothyronine + an oxidized electron carrier + iodide + H+
- ModelSEED rxn22334 (3,3',5'-triiodo-L-thyronine 3-deiodinase; RXN-12036.c): 3,3',5'-Triiodo-L-thyronine + Donor-H2 = H+ + I- + Acceptor + 3',5'-diiodo-L-thyronine
- ModelSEED rxn22335 (3,3',5'-triiodo-L-thyronine 3-deiodinase; RXN-12036.e): 3,3',5'-Triiodo-L-thyronine + Donor-H2 = H+ + I- + Acceptor + 3',5'-diiodo-L-thyronine
